EC 1.5.7.2: coenzyme F420 oxidoreductase (ferredoxin) (BRENDA)
Synonyms: Fd:F420 oxidoreductase, FpoF protein, mm0627
MetaCyc pathways: coenzyme B/coenzyme M regeneration I (methanophenazine-dependent)

Protein:
- Methanosarcina mazei, Methanothrix thermoacetophila, Methanosarcina barkeri [Schut 2016, Holmes 2018]
- fpoF (Q8PZ67); Methanosarcina mazei, Methanosarcina mazei DSM 3647 [Welte 2011]
- hdrA2 (Q8TM02) (cf. EC 1.8.7.3); Methanosarcina acetivorans, Methanosarcina acetivorans ATCC 35395 [Yan 2017]

Natural substrates and products:
- methanophenazine + reduced F420 + 2 H+ -> reduced methanophenazine + oxidized F420; Methanosarcina mazei [Schut 2016]
- methanophenazine + reduced ferredoxin + 2 H+ -> reduced methanophenazine + oxidized ferredoxin; Methanothrix thermoacetophila [Schut 2016]
- oxidized coenzyme F420 + 2 reduced ferredoxin + 2 H+ <=> reduced coenzyme F420 + 2 oxidized ferredoxin (FpoF can function as an ferredoxin:F420 oxidoreductase when reduced ferredoxin accumulates in the cytoplasm. As a soluble single subunit it is involved in the reoxidation of reduced ferredoxin in the cytoplasm, whereby reduced F420 is produced that is then reoxidized by the complete Fpo complex); Methanosarcina mazei, Methanosarcina mazei DSM 3647 [Welte 2011]
- reduced coenzyme F420 + 2 oxidized ferredoxin <=> oxidized coenzyme F420 + 2 reduced ferredoxin + 2 H+ (when the Fpo protein is connected to the membrane integral Fpo complex, it functions as an electron input module of the Fpo complex); Methanosarcina mazei, Methanosarcina mazei DSM 3647 [Welte 2011]

Substrates and products:
- oxidized coenzyme F420 + 2 reduced ferredoxin + 2 H+ -> reduced coenzyme F420 + 2 oxidized ferredoxin; Methanosarcina acetivorans, Methanosarcina acetivorans ATCC 35395 [Yan 2017]
- oxidized coenzyme F420 + 2 reduced ferredoxin + 2 H+ <=> reduced coenzyme F420 + 2 oxidized ferredoxin; Methanosarcina mazei, Methanosarcina mazei DSM 3647 [Welte 2011]

Cofactors:
- FAD (presence of 1.0 mol FAD per mol protein); Methanosarcina mazei [Welte 2011]

Metals and ions:
- Iron-sulfur cluster (presence of two FeS clusters, 8.7 mol of nonheme iron and 5.1 mol of acid-labile sulfur per mol of protein); Methanosarcina mazei [Welte 2011]

KM:
- 0.0005 mM for reduced ferredoxin (pH 7.0, temperature not specified in the publication); Methanosarcina mazei [Welte 2011]
- 0.002 mM for oxidized coenzyme F420 (pH 7.0, temperature not specified in the publication); Methanosarcina mazei [Welte 2011]
- 0.0064 mM for oxidized coenzyme F420 (21°C, pH not specified in the publication); Methanosarcina acetivorans [Yan 2017]

Function:
- FPO demonstrates the flexible nature of the ARC-related complexes with respect to electron input and energetics reflected by differences in redox carriers and number of ions translocated; Methanosarcina mazei, Methanothrix thermoacetophila [Schut 2016]
- evolution (evolutionary trajectory of these oxidoreductases from a proton-reducing ancestral respiratory complex (ARC), overview. The diversification of ARC to membrane-bound hydrogenase (MBH), archaeal respiratory complex (MBX), FPO and eventually NADH quinone oxidoreductase (NUO) was driven by the larger energy yields associated with coupling ferredoxin oxidation to the reduction of oxidants with increasing electrochemical potential, including protons, SĀ° and membrane soluble organic compounds such as phenazines and quinone derivatives. Phylogenetic tree. Homology between the subunits of FPOF and FPOC with those in MBX and MBH. Evolution of FPO, detailed overview. FPO is now present only in strictly anaerobic, acetate-utilizing and sulfate-reducing archaea); Methanosarcina mazei, Methanothrix thermoacetophila [Schut 2016]
- metabolism (model for electron and proton flux for carbon dioxide reduction to methane in Methanosarcina barkeri during coculture with Geobacter metallireducens. Each two moles of ethanol oxidized to acetate by G. metallireducens releases eight electrons and eight protons. Electrons delivered to methanophenazine in the cell membrane are transferred to Fpo. Proton translocation drives Fpo-catalyzed reduction of F420 to F420H2. Half of the F420H2 produced serves as a reductant in the carbon dioxide reduction pathway. The remaining F420H2 is the electron donor for HdrABC, which reduces ferredoxin and CoM-S-S-CoB in an electron bifurcation reaction); Methanosarcina barkeri [Holmes 2018]
- physiological function (presence of an intersubunit electron transport pathway in heterodisulfide reductase HdrA2B2C2 dependent on ferredoxin or coenzyme F420 (F420H2) as an electron donor. HdrA2B2C2 catalyzes a thermodynamically favorable, flavin-based, coupling of the endergonic one-electron reduction of ferredoxin (E0 of ca. -520 mV) with F420H2 (E0 of -380 mV) to the exergonic reduction of CoMS-SCoB (E0 of -140 mV)); Methanosarcina acetivorans [Yan 2017]
- physiological function (the enzyme is a methanophenzine-reducing subunit of a methanogenic respiratory complex (FPO). These complexes also pump ions and have at least 10 homologous subunits in common. FPO uses either ferredoxin or cofactor F420); Methanosarcina mazei [Schut 2016]
- physiological function (the enzyme is a methanophenzine-reducing subunit of a methanogenic respiratory complex (FPO). These complexes also pump ions and have at least 10 homologous subunits in common. FPO uses either ferredoxin or cofactor F420. The FPO complex is mainly found in acetate-utilizing, methane-producing anaerobic Archaea where it functions to reduce the membrane-associated cofactor methanophenazine using either ferredoxin or the cytoplasmic cofactor F420); Methanothrix thermoacetophila [Schut 2016]

Expression:
- up-regulated (transcripts for genes for most of the subunits for F420H2 dehydrogenase Fpo are higher in direct interspecies electron transfer-grown cells, i.e. in coculture with Geobacter metallireducens); Methanosarcina barkeri [Holmes 2018]

Localisation:
- cytoplasm (as a soluble single subunit it is involved in the reoxidation of reduced ferredoxin in the cytoplasm, whereby reduced F420 is produced that is then reoxidized by the complete Fpo complex); Methanosarcina mazei [Welte 2011]
- membrane; Methanosarcina mazei, Methanothrix thermoacetophila [Schut 2016]
- membrane (when the Fpo protein is connected to the membrane integral Fpo complex, it functions as an electron input module of the Fpo complex); Methanosarcina mazei [Welte 2011]

pH optimum:
- 7 (assay at); Methanosarcina mazei [Welte 2011]

Cloning:
- expression in Escherichia coli DH5alpha; Methanosarcina mazei [Welte 2011]
- phylogenetic tree; Methanosarcina mazei, Methanothrix thermoacetophila [Schut 2016]

Names used:
- cofactor F420-dependent FPO; Methanosarcina mazei [Schut 2016]
- F420H2:phenazine oxidoreductase; Methanosarcina mazei, Methanothrix thermoacetophila [Schut 2016]
- Fd-dependent FPO; Methanothrix thermoacetophila [Schut 2016]
- Fd:F420 oxidoreductase; Methanosarcina mazei [Welte 2011]
- ferredoxin-dependent FPO; Methanothrix thermoacetophila [Schut 2016]
- ferredoxin/F(420)H(2)-dependent CoB-CoM heterodisulfide reductase subunit A; Methanosarcina acetivorans [Yan 2017]
- Fpo; Methanosarcina barkeri [Holmes 2018]
- FPOC; Methanosarcina mazei [Schut 2016]
- FPOF; Methanothrix thermoacetophila [Schut 2016]
- FpoF protein; Methanosarcina mazei [Welte 2011]
- HdrA2; Methanosarcina acetivorans [Yan 2017]
- mm0627; Methanosarcina mazei [Welte 2011]

References:
[Welte 2011] Welte, C.; Deppenmeier, U. Re-evaluation of the function of the F420 dehydrogenase in electron transport of Methanosarcina mazei (2011), FEBS J., 278, 1277-1287.
[Schut 2016] Schut, G.; Zadvornyy, O.; Wu, C.; Peters, J.; Boyd, E.; Adams, M. The role of geochemistry and energetics in the evolution of modern respiratory complexes from a proton-reducing ancestor (2016), Biochim. Biophys. Acta, 1857, 958-970 .
[Yan 2017] Yan, Z.; Wang, M.; Ferry, J.G. A ferredoxin- and F420H2-dependent, electron-bifurcating, heterodisulfide reductase with homologs in the domains Bacteria and Archaea (2017), mBio, 8, e02285-16 .
[Holmes 2018] Holmes, D.; Rotaru, A.; Ueki, T.; Shrestha, P.; Ferry, J.; Lovley, D. Electron and proton flux for carbon dioxide reduction in Methanosarcina barkeri during direct interspecies electron transfer (2018), Front. Microbiol., 9, 3109 .